TAX1BP3: pathway-derived functional interactions
Reactome functional interaction network. Organism: Homo sapiens.

- TAX1BP3 is functionally linked, without direction, to [same complex, shared input] RHOA, RTKN.
- TAX1BP3 is functionally linked, without direction, to [same complex] LIN7A, USH1C.